Malonyl-CoA biosynthesis in Burkholderia multivorans (strain ATCC 17616 / 249)

Class: Lipid metabolism

Sub-pathway: malonyl-CoA from acetyl-CoA
Step 1 of 1: Acetyl-coenzyme A carboxylase carboxyl transferase subunit alpha, gene accA (Bmul_1205), UniProt A9AHN8, EC 2.1.3.15
  N(6)-carboxybiotinyl-L-lysyl-[protein] + acetyl-CoA = N(6)-biotinyl-L-lysyl-[protein] + malonyl-CoA [RHEA:54728]
  Location: Cytoplasm
  Function: Component of the acetyl coenzyme A carboxylase (ACC) complex. First, biotin carboxylase catalyzes the carboxylation of biotin on its carrier protein (BCCP) and then the CO(2) group is transferred by the carboxyltransferase to acetyl-CoA to form malonyl-CoA.
  Evidence for the pathway: by sequence model
Step 1 of 1: Acetyl-coenzyme A carboxylase carboxyl transferase subunit beta, gene accD (Bmul_4619), UniProt A9AMA4, EC 2.1.3.15
  N(6)-carboxybiotinyl-L-lysyl-[protein] + acetyl-CoA = N(6)-biotinyl-L-lysyl-[protein] + malonyl-CoA [RHEA:54728]
  Cofactors: Zn(2+)
  Location: Cytoplasm
  Function: Component of the acetyl coenzyme A carboxylase (ACC) complex. Biotin carboxylase (BC) catalyzes the carboxylation of biotin on its carrier protein (BCCP) and then the CO(2) group is transferred by the transcarboxylase to acetyl-CoA to form malonyl-CoA.
  Evidence for the pathway: by sequence model
